Organism: Methylorubrum populi (strain ATCC BAA-705 / NCIMB 13946 / BJ001) (Methylobacterium populi)

Member: Cobyric acid synthase, gene cobQ (Mpop_5262), UniProt B1Z9X0
  Function: Catalyzes amidations at positions B, D, E, and G on adenosylcobyrinic A,C-diamide. NH(2) groups are provided by glutamine, and one molecule of ATP is hydrogenolyzed for each amidation.
  Evidence for the pathway: by sequence model

Pathway: adenosylcobalamin biosynthesis (cofactor biosynthesis) in Methylorubrum populi (strain ATCC BAA-705 / NCIMB 13946 / BJ001) (Methylobacterium populi).
